Relations of Homo sapiens GPRC5D in Comparative Toxicogenomics Database, through Pathway Commons
This database curates links between chemicals and genes. Its gene-to-gene pairs are inferred by rule, often only because both genes are linked to the same chemical, so the cited papers may not show a direct effect.

GPRC5D has its expression controlled by INS [PMID 28628672].
GPRC5D is affected by 3-isobutyl-1-methyl-7H-xanthine [PMID 28628672]; Arsenic Trioxide [PMID 15725085]; Zinc deficiency [PMID 22171008]; aristolochic acid A [PMID 33212167]; bisphenol A [PMID 28628672]; dexamethasone [PMID 28628672]; hydroquinone O-beta-D-glucopyranoside [PMID 17103032]; indometacin [PMID 28628672]; sodium arsenite [PMID 24516582, 29301061]; urethane [PMID 28818685].